N1x-N5x:*-*:C8y+C8y-C8y+C8y; N4x-N5x:*-*:C8y+C8y-C8y+C8y
KEGG reaction class RC00126 (atom-type changes at the reaction centre, the different atoms and the matched atoms)

[Substrate-product pairs]
  FAD / FADH2
  FMN / Reduced FMN
  Flavin / Reduced flavin
  Riboflavin / Reduced riboflavin

[Reactions]
  Reduced FMN + NAD+ <=> FMN + NADH + H+ (R05705)
  Reduced FMN + NADP+ <=> FMN + NADPH + H+ (R05706)
  Reduced riboflavin + NADP+ <=> Riboflavin + NADPH + H+ (R05707)
  FAD + NADPH + H+ <=> FADH2 + NADP+ (R09520)
  Reduced flavin + NAD+ <=> Flavin + NADH + H+ (R09662)
  FADH2 + NAD+ <=> FAD + NADH + H+ (R09748)
  Reduced riboflavin + NAD+ <=> Riboflavin + NADH + H+ (R09750)

[Pathways]
  Riboflavin metabolism (rn00740)
  Biosynthesis of type II polyketide products (rn01057)
  Metabolic pathways (rn01100)
  Biosynthesis of cofactors (rn01240)

[Orthologs]
  FMN reductase [EC:1.5.1.38] (K00299)
  flavin reductase (NADH) [EC:1.5.1.36] (K00484)
  NAD(P)H-flavin reductase [EC:1.5.1.41] (K05368)
  biliverdin reductase / flavin reductase [EC:1.3.1.24 1.5.1.30] (K05901)
  NAD(P)H:FMN oxidoreductase [EC:1.5.1.-] (K13562)
  flavin reductase ActVB [EC:1.5.1.-] (K14631)
  flavin reductase [EC:1.5.1.37] (K15245)
  FAD reductase [NAD(P)H] [EC:1.5.1.45] (K16902)
  FMN reductase (NADPH) [EC:1.5.1.38] (K19285)
  FMN reductase [NAD(P)H] [EC:1.5.1.39] (K19286)
  nitrilotriacetate monooxygenase reductase component [EC:1.5.1.42] (K20146)
  flavin reductase (NADH) subunit 1 [EC:1.5.1.36] (K22393)
  flavin reductase (NADH) subunit 2 [EC:1.5.1.36] (K22394)
  flavin-dependent trigonelline monooxygenase, reductase component [EC:1.5.1.36] (K23462)
  4-hydroxyphenylacetate 3-hydroxylase, reductase component [EC:1.5.1.36] (K23470)
  sulfoquinovose monooxygenase component [EC:1.5.1.42] (K28637)
